Ortholog: HTLV-1 accessory protein p30II
KEGG ortholog K23068
Symbol: p30II

[Pathways]
  Viral genome structure (map03230)
  Human T-cell leukemia virus 1 infection (map05166)

[Networks]
  Human T-cell leukemia virus 1 (HTLV-1) (nt06160)
  HTLV-1 p30II to c-myc-mediated transcription (N00489)

[Functional classification]
  KEGG Orthology (KO) > Brite Hierarchies > Viral protein families > Viral proteins
  Viral proteins > ssRNA-RT viruses > Human T-cell leukemia virus

[References]
  Koralnik IJ et al. The p12I, p13II, and p30II proteins encoded by human T-cell leukemia/lymphotropic virus type I open reading frames I and II are localized in three different cellular compartments. J Virol 67:2360-6 (1993) PMID:8445734
